Organism: Prochlorococcus marinus (strain NATL1A)

Sub-pathway: AMP from ADP
Step 1 of 1: Adenylate kinase, gene adk (NATL1_19841), UniProt A2C4Y0, EC 2.7.4.3
  AMP + ATP = 2 ADP [RHEA:12973]
  Location: Cytoplasm
  Evidence for the pathway: by sequence model

Sub-pathway: AMP from adenine
Step 1 of 1: Adenine phosphoribosyltransferase, gene apt (NATL1_10571), UniProt A2C2A5, EC 2.4.2.7
  AMP + diphosphate = 5-phospho-alpha-D-ribose 1-diphosphate + adenine [RHEA:16609]
  Location: Cytoplasm
  Function: Catalyzes a salvage reaction resulting in the formation of AMP, that is energically less costly than de novo synthesis.
  Evidence for the pathway: by sequence model

Pathway: AMP biosynthesis via salvage pathway (purine metabolism) in Prochlorococcus marinus (strain NATL1A).
